# RNA polymerase I-specific transcription initiation factor RRN7
KEGG ortholog K15219
Symbol: RRN7

Functional classification
- KEGG Orthology (KO) > Brite Hierarchies > Protein families: genetic information processing > Transcription machinery
- Transcription machinery > Eukaryotic type > RNA polymerase I system > Other transcription-related factors > Transcription initiation factors

Genes in model organisms
- Saccharomyces cerevisiae (budding yeast): RRN7
- Schizosaccharomyces pombe (fission yeast): rrn7

References
- Lalo D et al. RRN11 encodes the third subunit of the complex containing Rrn6p and Rrn7p that is essential for the initiation of rDNA transcription by yeast RNA polymerase I. J Biol Chem 271:21062-7 (1996) PMID:8702872
- Lin CW et al. A novel 66-kilodalton protein complexes with Rrn6, Rrn7, and TATA-binding protein to promote polymerase I transcription initiation in Saccharomyces cerevisiae. Mol Cell Biol 16:6436-43 (1996) PMID:8887672
